Ligand: molidustat
Type: synthetic organic

Targets:
1. egl-9 family hypoxia inducible factor 2 [EGLN2] (inhibitor, inhibition; human; PMID 29712435)
2. egl-9 family hypoxia inducible factor 3 [EGLN3] (inhibitor, inhibition; pIC50 6.3; human)